glutamate---cysteine ligase
KEGG ortholog K01919
Symbol: gshA, egtA
EC: 6.3.2.2

Reactions catalysed
* ATP + L-Glutamate + L-Cysteine <=> ADP + Orthophosphate + gamma-L-Glutamyl-L-cysteine (R00894)
* ATP + L-Glutamate + (S)-2-Aminobutanoate <=> ADP + Orthophosphate + gamma-L-Glutamyl-L-2-aminobutyrate (R10993)

Pathways
* Cysteine and methionine metabolism (map00270)
* Histidine metabolism (map00340)
* Glutathione metabolism (map00480)
* Metabolic pathways (map01100)
* Biosynthesis of secondary metabolites (map01110)
* Biosynthesis of cofactors (map01240)

Modules
* Glutathione biosynthesis, glutamate => glutathione (M00118)
* Ergothioneine biosynthesis, bacteria, histidine => ergothioneine (M01062)

Functional classification
* Enzymes > 6. Ligases > 6.3  Forming carbon-nitrogen bonds > 6.3.2  Acid-D-amino-acid ligases (peptide synthases) > 6.3.2.2  glutamate---cysteine ligase

Genes in model organisms
* Arabidopsis thaliana (thale cress): GSH1
* Escherichia coli K-12 MG1655: gshA
* Oryza sativa japonica (Japanese rice): gcs, GSH1-2
* Mycobacterium tuberculosis H37Rv: gshA
* Pseudomonas aeruginosa PAO1: gshA

Cross-references
* COG: COG2918
* GO: 0004357

References
* Jez JM et al. Arabidopsis thaliana glutamate-cysteine ligase: functional properties, kinetic mechanism, and regulation of activity. J Biol Chem 279:33463-70 (2004) doi:10.1074/jbc.M405127200
* Harth G et al. All four Mycobacterium tuberculosis glnA genes encode glutamine synthetase activities but only GlnA1 is abundantly expressed and essential for bacterial homeostasis. Mol Microbiol 58:1157-72 (2005) doi:10.1111/j.1365-2958.2005.04899.x
